# Caspase-2 PIDDosome
Organism: Mus musculus
Complex Portal accession: CPX-3963
Also called: Caspase2 PIDDosome; PIDD-RAIDD-caspase-2 trimolecular complex; CASP2 PIDDosome; PIDD-RAIDD-caspase-2 complex
Assembly: Hetero-19-mer

Cysteine-type endopeptidase complex that assembles in response to genotoxic stress, mitotic catastrophe, heat shock, ER stress or bacterial toxins and is considered to be the primary activating platform for Caspase-2 (CPX-3901). Facilitates Caspase-2 autocatalytic cleavage. Once activated, Caspase-2 is released and induces Bid (P70444) cleavage, Bax (Q07813) translocation to mitochondria, subsequent cytochrome c (P62897) release and consequent activation of the apoptotic process.

Properties: When activated, Pidd binds and induces oligomerization of the adaptor protein Cradd. The binding is mediated through the death domain (DD) motif of both proteins. Cradd, in turn, binds to Caspase-2 via a heterotypic CARD:CARD interaction. This results in induced proximity of Caspase-2 molecules facilitating dimerization. Cradd-Pidd1 subcomplex diameter ~ 90 A. MW ~ 670 kD.

Gene Ontology: nucleolus (GO:0005730); endopeptidase complex (GO:1905369); cysteine-type endopeptidase activator activity involved in apoptotic process (GO:0008656); cysteine-type endopeptidase activity (GO:0004197); cellular response to DNA damage stimulus (GO:0006974); positive regulation of apoptotic process (GO:0043065)

Components:
Cradd (Death domain-containing protein CRADD, UniProt O88843), 7 copies
Casp2 (Caspase-2, UniProt P29594), 7 copies
Pidd1 (p53-induced death domain-containing protein 1, UniProt Q9ERV7), 5 copies

EC: 3.4.22.55
Evidence: biological system reconstruction evidence based on orthology evidence used in manual assertion (ECO:0005544)
References: PMID 20158568, PMID 17289572